SI-MOIRAI: a new method to identify and quantify the metabolic fate of nucleotides
SI-MOIRAI: a new method to identify and quantify the metabolic fate of nucleotides. Yoshiki Ikeda, et al. J Biochem. 2021 Dec;170(6):699-711. PMC9005057, F2

Overview of SI-MOIRAI: tracking the anabolic trajectory and the metabolic fate of newly synthesized nucleotides. The SI-MOIRAI enables tracking the metabolic fate of ribonucleotide for RNA synthesis using a stable isotope tracer metabolite(s). A schematic diagram of the metabolic pathway of 13C6-glucose is depicted as an example. 13C6-glucose is incorporated into ribonucleotides, which are further incorporated into r/m/tRNAs. First, total RNA is extracted and purified from the cells or tissue after labelling with 13C6-glucose agarose gel, followed by size separation into rRNA, mRNA and tRNA by gel electrophoresis. The isolated r/m/tRNAs are digested into mononucleotides and then nucleoside and subjected to MS analysis for quantification of 13C-labelled isotopomers.
